2',7'-dichlorofluorescein
Mus musculus, Comparative Toxicogenomics Database, MeSH C037631

Effects on cell and tissue processes:
- [Arsenic affects cell redox homeostasis] which results in increased abundance of 2',7'-dichlorofluorescein, in Intestine, Large (PMID 31309260)
- [Arsenic results in increased detection of oxidative stress] which results in increased abundance of 2',7'-dichlorofluorescein, in Intestine, Large (PMID 31309260)
